Autographiviridae DNA primase
KEGG ortholog K27223

Functional classification:
KEGG Orthology (KO) > Not Included in Pathway or Brite > Unclassified: genetic information processing > Viral proteins
